Reaction: L-aspartate + glycine = beta-L-Aspartyl-glycine + H2O
Not balanced or not checked.
Compounds:
- L-aspartate (MNXM1364497; chebi:29991), C4H6NO4, charge -1, SMILES [NH3+][C@@H](CC(=O)[O-])C(=O)[O-]
- glycine (MNXM29; chebi:57305), C2H5NO2, charge 0, SMILES [NH3+]CC(=O)[O-]
- beta-L-Aspartyl-glycine (MNXM167309; sabiorkM:28827)
- H2O (WATER; mnx:WATER), H2O, charge 0, SMILES [H]O[H]

The same reaction in each source database:
- SABIO-RK: H2O + beta-L-Aspartyl-glycine = Glycine + L-Aspartate

Names: beta-aspartyl-peptidase
EC numbers: 3.4.19.5 (beta-aspartyl-peptidase)
Source identifiers: SABIO-RK 13448
MetaNetX MNXR132051
